A mathematical model (cellular organisms)


Species
- Br-: symbol Br; initial 1e-07; CHEBI:15858
- BrO3-: symbol BrO3; initial 0.06; fixed; CHEBI:29223
- Ce4+: symbol Ce; initial 0.05
- HBrO2: initial 5e-11
- HOBr: initial 0; fixed

Reactions
1. M1: Br- + BrO3- => HBrO2 + HOBr
   rate = Br * BrO3 * k1 * BZ
   with k1 (kM1) = 1.34
2. M2: Br- + HBrO2 => 2 HOBr
   rate = Br * HBrO2 * k2 * BZ
   with k2 (kM2) = 1.6e+09
3. M3: BrO3- + HBrO2 => Ce4+ + 2 HBrO2
   rate = BrO3 * HBrO2 * k3 * BZ
   with k3 (kM3) = 8000
4. M4: 2 HBrO2 => BrO3- + HOBr
   rate = HBrO2^2 * k4 * BZ
   with k4 (kM4) = 4e+07
5. M5: Ce4+ => f Br-
   rate = Ce * k5 * BZ
   with k5 (kM5) = 1

Parameters
f = 1

This is Field1974_Oregonator (BioModels BIOMD0000000040).

Organism: cellular organisms
Publication: doi:10.1063/1.1681288
Annotated as: GO:0007622

Field-Noyes Model of BZ Reaction
Citation
R.J.Field and R.M.Noyes,J.Chem.Phys.60,1877 (1974)
Description
Field Noyes Version of Belousov-Zhabotinsky Reaction. BrO3 is held constant; HOBr is typically ignored, and can be replaced by an empty-set. The stoichiometry f is typically taken as 1/2 or 1. .
Initially Generated by Cellerator Version 1.0 update 2.1220 using Mathematica 4.2 for Mac OS X (June 4, 2002), December 26, 2002 10:43:53, using (PowerMac,PowerPC, Mac OS X,MacOSX,Darwin). author=B.E.Shapiro
Modified with SBMLeditor by Nicolas Le Novère, to fit the original article.